Copper (part 1 of 4)
Rattus norvegicus, Comparative Toxicogenomics Database, MeSH D003300

Copper deficiency results in increased expression of mRNA:
- 2610318N02Rikl, A4galt, A630001G21Rikl, Aadacl3, Aadacl4, Aatk, Abca17, Abcb9, Accsl, Acod1, Actr3b, Adamdec1, Adamts15, Adamts19, Adamts4, Adcy2, Adcyap1, Add2, Adrb1, Aebp2, Agbl1, Agrp, Aim2, Akp3, Alas2, Alx1, Alx3, Alx4, Ankar, Ankk1, Anks6, Ano7, Aqp2, Arid3a, Arid3b, Arl9, Armc12, Arnt2, Arr3, Arsj, Art4, Art5, Asah2, Asb1, Asb10, Asb14, Asb18, Asb7, Atcay, Atg9b, Atp4a, Atp4b, Atp6v1g2, Atp6v1g3, Atxn2l, Awat1, B3gat1, Baiap2l2, Banf2, Bank1, Bard1, Barhl1, Bean1, Begain, Best1, Bhlhe23, Bicc1, Blnk, Bmp15, Bnc2, Bpifa2f, Brinp1, Brinp2, Btbd17, Btbd7, Btg4, Btn2a2, C16h10orf71, C1ql2, C1ql4, C20h6orf15, Cacna1g, Cacng2, Cacng5, Cadm4, Calhm3, Camk1g, Camk2a, Capn8, Capns2, Ca4, Cass4, Castor2, Ccdc157, Drc2, Ccdc7b, Ccdc85a, Ccdc92, Cckar, Ccr8, Cd209l1, Cd24, Cd300lg, Cd34, Cd44, Cd52, Cd79a, Cdca5, Cdcp2, Cdh20, Cdrt15l2, Ceacam6, Celf5, Celsr3, Cga, Chad, Chrm3, Chrna9, Chst14, Chst8, Cimip2c, Clca2, Cldn11, Cldn17, Cldn19, Cldn9, Clec4d, Clip4, Clnk, Clul1, Cmklr2, Cntnap4, Coch, Coro2a, Coro2b, Cort, Cpeb1, Cplx3, Crhbp, Crx, Cryaa, Crygd, Crygn, Csf1r, Csf2rb, Csf3r, Csn1s1, Csn3, Csrp3, Cst11 (PMID 26033743)
- Cst12, Ctsr, Cxcr2, Cxcr5, Cyp11b3, Cyp26c1, Cyp2b12, Dand5, Dbi, Dbx2, Dcaf12l2, Defa6, Defb30, Defb47, Defb42, Dgat2l6, Dgki, Dhh, Diras1, Dlg2, Dlk1, Dlk2, Dll3, Dmrtc1b, Dnaaf11, Dnah17, Dnajb13, Dot1l, Drc7, Drd2, Dscam, Dsg3, Duox2, Dusp2, Dusp29, Dvl3, Dync1i1, E2f8, Ebf1, Eda, Efcab10, Drc8, Efna2, Egr3, Elane, Elmod1, Elovl7, Emx1, Enpp6, Enpp7, Entpd2, Entpd3, Entrep1, Epb41l4b, Epgn, Epha6, Eps8l3, Erbb2, Erhl1, Ermn, Ern2, Esr2, Esyt3, F2rl3, Faim2, Fam124a, Fam161a, Fam163a, Fam163b, Fam167a, Fam178b, Fam184b, Fam186b, Fam24a, Sack1f, Fanca, Fancg, Fbln1, Fbxl7, Fbxo39, Fcar, Fer1l4, Fgd6, Fgf11, Fgf22, Fgf23, Fgf4, Fgfbp3, Figla, Fmo13, Fmo6, Fos, Foxi1, Foxs1, Fshb, Fstl3, Fth1l1, G2e3, Gabrg3, Gal, Galns, Galnt10, Galnt3, Galntl6, Gapdhs, Gata2, Gbp5, Gdap1l1, Gdf9, Gfap, Ghrl, Ghsr, Gins3, Gjb4, Gli1, Gli2, Glipr2, Glis2, Glycam1, Gnao1, Gp1ba, Gpbar1, Gpr101, Gpr132, Gpr143, Gpr152, Gpr157, Gpr161, Gpr162, Gpr165, Gpr26, Gpr27, Gpr35, Gpr45, Gprc5d, Grem1, Grhl2, Grid2, Grin3a, Grip2, Grm1, Grm4, Grm6, Gsdmdl1, Gsdme, Gsg1, Gys1, Hap1, Hapln1, Havcr2 (PMID 26033743)
- Hbg1, Hcn2, Hdgfl1, Helq, Hepacam2, Hey1, Hif3a, Hivep1, Hoxc13, Hoxd1, Hoxd4, Hrh3, Hs6st2, Hs6st3, Hsd17b14, Hsf2bp, Hsfy2, Hspa1l, Hspb7, Htr4, Htr5b, Htr6, Htr7, Htra4, Ifnb1, Igf2bp2, Iglon5, Igsf1, Ikzf2, Il12rb2, Il13, Il21r, Il22, Il22ra1, Il2ra, Il4, Irag1, Irx6, Isl2, Itga10, Itga2, Itgb1bp2, Itpkb, Jakmip3, Jph2, Kbtbd11, Kcna6, Kcnc2, Kcnc3, Kcne1, Kcnf1, Kcng1, Kcnh3, Kcnj4, Kcnj9, Kcnk16, Kcnk4, Kcnma1, Kcnmb3, Kcnq2, Kcnq3, Kcnq4, Kcns2, Kctd19, Kel, Kiaa0825, Kiaa1549, Kics2, Kirrel3, Kiss1, Klf14, Klhl15, Klhl30, Klk1, Klk11, Klk13, Krt12, Krt14, Krt28, Krt72, Krt75, Krt76, Krt77, Krt78, Krt84, Krtap14l, Krtap15-1, Krtap31-1, Lama1, Lamc2, Lancl3, Lbx2, Lca5l, Lck, Lcn5, Lcn6, Lcn8, Ldc1, Lgi3, Lhfpl2, Lhfpl4, Lhfpl5, Lin28a, Lin9, Lingo3, Lipe, Lipn, Lmln, Lmod3, Lrfn2, Lrit1, Lrrc23, Lrrc25, Lrrc32, Lrrc63, Lrrc73, Lrrc9, Lrrtm4, Ltb4r2, Ltbp2, Ly49s6, Ly6g6c, Ly6g6e, Ly9, Lypd1, Lypd5, Mab21l1, Mad2l2, Maff, Magea4, Map4k1, Mapk11, Mapk4, Matn4, Mboat4, Mcf2l, Mcm5, Meltf, Meox1, Mep1a, Slc60a1, Mgat4c, Minar2, Mln, Mmp25, Mog, Mpig6b, Mpp2, Mrgpre, Mt3 (PMID 26033743)
- Mtcp1, Muc6, Mxd1, Mybl2, Myh14, Myh3, Myl7, Myt1, Nalf1, Ncr3, Neb, Necab3, Nek9, Nemp2, Nes, Neurl1b, Neurod4, Nfatc2, Nkx2-6, Nmur1, Nobox, Nox1, Noxo1, Npas1, Npsr1, Nptx2, Npvf, Nrcam, Nrg2, Nrip3, Nrl, Ntf4, Ntmt2, Ntrk2, Ntsr1, Nyx, OBOX5, Olfm1, Olfm3, Olfml2b, Olr1, Olr1102, Oprd1, Oprm1, Or10a2, Or10a48, Or10a5, Or10ag57, Or10ak14, Or10ak7e, Or10d1, Or10g3c, Or10j27, Or10q12, Or10u3, Or11h4, Or11h4c, Or11h6, Or11m3, Or12d13, Or12d2b, Or12j2, Or13a18, Or13a26c, Or13a27d, Or13c7b, Or1a1, Or1e16d, Or1e25, Or1f21c, Or1f31, Or1f33, Or1i2, Or1j13, Or1j16b, Or1l4, Or1n1b, Or1n2, Or1o11b, Or1p1, Or1p1e, Or1q1, Or1r1, Or1x2d, Or2a57, Or2ab1, Or2ad1, Or2ag16b, Or2ag17, Or2ag18, Or2ag20, Or2ag2b, Or2aj4b, Or2ak4, Or2ak6e, Or2d3c, Or2h2, Or2n1i, Or2t1, Or2t45, Or2t45b, Or2t47, Or2t48, Or2t6, Or2y11, Or2y12, Or2y13, Or2y14, Or2y1c, Or2y1g, Or2y1h, Or2y1i, Or2z2, Or3a4, Or4a69, Or4a71, Or4a77, Or4a77e, Or4a81, Or4b1, Or4b13b, Or4b1c, Or4c105, Or4c112b, Or4c122, Or4c129, Or4c31, Or4c52, Or4f14d, Or4f14e, Or4f60b, Or4f7b, Or4k5, Or4p8, Or4x11, Or4x13, Or4x6, Or51a10, Or51ab3, Or51ah3, Or51b6b, Or51e1, Or51f1g, Or51f23c, Or51v8, Or52a5, Or52a5b, Or52ac1, Or52ad1, Or52ae7b (PMID 26033743)
- Or52ae9, Or52d13, Or52d3, Or52e15b, Or52e3, Or52j3b, Or52l1, Or52n4e, Or52p1, Or52r1, Or52z1, Or56b6, Olr1537, Or5ac23, Or5af1b, Or5an6, Or5ap2, Or5au1, Or5c1, Or5g27b, Or5g9, Or5h17b, Or5h27, Or5t5, Or5w22, Or6ae1, Or6b13, Or6c203, Or6c35, Or6c35d, Or6c69b, Or6c69e, Or6c88, Or6d13c, Or6d15b, Or6e1, Or6f2, Or6n1, Or6x1, Or7a36, Or7a38, Or7d11, Or7e171b, Or7e171d, Or7g12, Or7g23e, Or7g25, Or8b49, Or8b57, Or8c16, Or8d6, Or8g24, Or8g36c, Or8g52, Or8h10c, Or8j3, Or8k22, Or8k23, Or8s5, Or9g19, Or9i14, Or9k2, Or9s14b, Or9s23, Osbp2, Osm, Osmr, Otog, Otop2, Otor, Otx2, Ovol2, Oxsr1, P2rx6, Pak6, Pax1, Pcdh17, Pcdh19, Pcdhb15, Pcdhb2, Pcdhb4, Pcdhb9, Pcdhga1, Pclo, Pde1b, Pde7a, Pdha2, Pdzk1ip1, Pebp4, Pfkfb3, Pgam2, Pgm3, Pgr15l, Phox2b, Pkd2l1, Plagl2, Plb1, Plcd4, Plekhg4, Plekhh2, Plk4, Plp1, Plxnb3, Pmfbp1, Pnlip, Pnma8a, Pou2af1, Pou2af2, Pou3f4, Pou4f2, Ppp1r1c, Ppp1r27, Prdm12, Prdm13, Prelid3a, Prkag3, Prl3d1, Prl5a2, Prl8a7, Prm2, Oprpn, Prrt1, Prss1, Prss34, Prss36, Prss38, Prss40, Prss41, Prss46, Prss54, Psapl1, Psd2, Psors1c2, Ptchd1, Ptges, Pth, Pvalb, Pwwp2b, Qrfpr, Qrfprl, Rab36, Rab7b, Rad51ap1, Rad51b, Rag2, Ratnp-3b, Rax, Rbfox3, Rcor2, Rcsd1 (PMID 26033743)
- Rcvrn, Reg3a, Retnlg, Rflna, Rfx2, Rgs16, Rgs7, Rhd, Rhoxf2b, Ripor3, Rit2, Rnf207, Rph3a, Rrh, RT1-M1-5, RT1-M5, Runx2, S1pr5, Sag, Scamp5, Scn3b, Scn4a, Scn4b, Scnn1b, Scrt1, Sele, Sema4c, Sema4f, Sfmbt2, Sftpb, Sh2d4b, Sh3rf2, Shank1, Shc4, She, Shisa2, Shisa4, Sirpb3, Sit1, Six3, Skp2, Slc10a4, Slc12a8, Slc15a1, Slc16a3, Slc18a1, Slc1a3, Slc1a5, Slc1a7, Slc22a20, Slc23a4, Slc24a1, Slc24a2, Slc25a18, Slc25a2, Slc25a45, Slc26a10, Slc28a1, Slc38a8, Slc39a12, Slc45a1, Slc45a2, Slc46a2, Slc5a10, Slc66a1, Slc6a2, Slc6a21, Slc6a4, Slc6a5, Slc6a7, Slc7a11, Slc7a14, Slc7a9, Slc8a1, Slc8a2, Slc9a3, Slco6d1, Slit2, Slitrk1, Slurp1, Slurp2, Smgc, Smptb, Smr3a, Smr3b, Snai3, Sncaip, Snx29, Socs1, Sorcs3, Sostdc1, Sox14, Spag16, Spata32, Spdef, Speg, Spink4, Spire2, Spmip7, Spmip8, Spmip9, Spn, Spns3, Spry3, Sry, Sstr3, Sstr5, St8sia4, St8sia6, Stac, Steap2, Stfa2l1, Stk17b, Stmn2, Ston1, Sult4a1, Sun5, Susd3, Svs5, Syndig1l, Sypl2, Syt1, Syt2, T2, Taar7b, Tacr2, Tal2, Tas2r104, Tas2r129, Tbx19, Tcf3, Drc5, Tctn1, Tectb, Tenm4, Tex10, Tex21, Tex28, Tfap2c, Tff1, Tgfb1i1, Tgfb2, Tgm1, Tgm3, Timp4, Tktl1, Tlcd2, Tll2, Tm4sf19, Tm4sf20 (PMID 26033743)
- Tmc5, Tmc7, Slc38a12, Tmem121, Tmem132b, Tmem132c, Tmem169, Tmem278, Tmem44, Tmem72, Tmigd1, Tmprss4, Tmprss5, Tnfrsf21, Tnfrsf9, Tnfsf13b, Tnfsf15, Tnn, Tnni3k, Tns4, Tpd52l3, Tpo, Tpsb2, Trarg1, Trdn, Trem1, Trem3, Treml4, Mlnr, Trim16, Trim29, Trim50, Trim9, Triml2, Trpm1, Trpm8, Trpv5, Trpv6, Try10, Tsga10, Tsga13, Tspan11, Tssk1b, Ttc39d, Ttll9, Tub, Uck1, Umod, Unc5a, Unc5c, Uncx, Uts2r, Vangl2, Vax1, Vom1r21, Vom1r31, Vom1r38, Vom1r76, Vom1r8, Vom1r88, Vom2r28, Vom2r51, Vopp1, Vpreb3, Vsig10l, Vwa3b, Wdr88, Wnt5b, Xkr5, Xkr6, Xkrx, Zar1l, Zfp12, Zfp174, Zfp280b, Zfp384, Zfp385d, Zfp414, Zfp827, Zfta, Zfyve26, Zic2, Zic3, Zim1, Znrd2, Zyg11a (PMID 26033743)
- Casp8, Col3a1, Cpt1b, E2f1, Egr1, Eln, Fn1, Igfbp3, Kras, Mgmt, Mmp12, Myc, Nfkb1 (PMID 17418555)
- Apoe, Cybrd1, Lcat, Pmvk, Pnliprp2 (PMID 19821111)
- Gpx1, Prdx2, Sod1 (PMID 19497425)
- Bmp6, Slc40a1 (PMID 20164366)
- Cyp7a1, Fasn (PMID 11110846)
- Prnp, Slc31a1 (PMID 22362149)
- Slc11a2, Tfrc (PMID 17298691)
- Fas (PMID 9227460)
- Hmox1 (PMID 15173392)
- Ireb2 (PMID 24024382)
- Ppargc1a (PMID 18993053)

Copper results in increased expression of mRNA:
- Abca1, Abca2, Abcb1a, Abcb6, Abcc5, Abcc9, Abcg3l2, Abcg3l4, Acd, Acrbp, Acss1, Acss3, Adamtsl4, Adcy6, Adgrf5, Adgrg1, Adgrl1, Adipor2, Adnp, Ajuba, Akap1, Akap8, Akap8l, Akr1c8, Aldh1a1, Aldh6a1, Alox12, Alpl, Amt, Angptl2, Ankrd10, Ano4, Antxr1, Ap4m1, Apbb3, Aplnr, Aqp1, Aqp5, Arfip2, Arg2, Arhgef12, Arhgef19, Arhgef3, Arhgef40, Arl4a, Arl6ip1, Armh4, Arnt2, Arv1, Asb2, Asgr2, Atosa, Atp10a, Atp1a2, Atp1b2, Aurkb, Axin2, Baz1b, Bckdhb, Bmi1, Bmp7, Bmyc, Brsk1, Btbd3, C10h1orf35, C1qtnf5, Ca2, Cachd1, Cacna1d, Cacnb2, Cadps, Camk2n1, Camsap1, Cap2, Ca11, Casq1, Cep83, Ccdc77, Ccl28, Ccn2, Ccn3, Ccnd2, Ccnl1, Ccnl2, Ccnt2, Cd200, Cd93, Cdca3, Cdca7, Cdip1, Cenpa, Cenpf, Chchd10, Ckap2, Cks2, Clasrp, Cldn1, Cldn3, Cldn6, Cldn8, Clic6, Clk1, Clk2, Clk4, Clmp, Clu, Cndp1, Col7a1, Coq10a, Cox20, Cox4i2, Cox6a2, Cox8b, Cpe, Cpm, Cpne7, Cpsf6, Cpsf7, Cpt1a, Cpxm2, Cryab, Cspg4, Ctbp2, Cth, Ctnnal1, Ctnnd2, Cyp21a1, Cytl1, Cyyr1, Dact2, Dalrd3, Dbp, Dclk1, Ddr2, Ddx17, Ddx39b, Ddx5, Deaf1, Defb25, Dek, Dennd2b, Dennd6a, Depp1, Derl3, Dhrs3, Dlc1, Dlgap5, Dmbt1, Dpp7, Dpysl3 (PMID 30556269)
- Dyrk2, Ect2, Ednrb, Efemp1, Efnb2, Emcn, Emid1, Eml4, Enpp2, Epas1, Epm2aip1, Esam, Ets1, Extl3, Ezh2, Fabp3, Fam107a, Fam111a, Fam13b, Fam193b, Dipk1b, Farp1, Fastkd3, Fat1, Fem1c, Flt1, Fnbp1l, Fnbp4, Fndc5, Fst, C1h19orf48, Fxyd7, Fyttd1, Fzd1, Fzd10, Gabbr1, Gabrp, Galm, Gata2, Gdf10, Gdf11, Gdi1, Gfra2, Gigyf1, Gli1, Gnl3, Gpc1, Gpcpd1, Gpnmb, Gpr85, Gprasp1, Gramd1a, Gsta4, Gstm2, Gstm1, Gstm3, Gstm5l, Gstm7, Gtf2i, Gtf3c2, Gucy1a1, Gulo, Gyg1, H3c10, Hirip3, Hjurp, Hmgb2, Hmgn3, Hmox2-ps1, Hnrnph1, Hoxd10, Hoxd3, Hspb7, Hsph1, Hyal1, Iah1, Id2, Id3, Idua, Iffo1, Ift81, Igfbp5, Ihh, Il12a, Il33, Ilkap, Impact, Inka2, Ipo9, Irak1bp1, Irf3, Ism1, Ivns1abp, Kansl3, Kat2a, Kcna2, Kcnd3, Kcne3, Kcnh2, Kcnip1, Kctd15, Kdm4a, Kdm6b, Kdr, Kif11, Kif20a, Kif22, Kifc1, Klf9, Klhl23, Klhl24, Kmt2e, Kmt5c, Lbh, Lcat, Ldhb, Lef1, Leng8, Lgalsl, Lgr5, Lig4, Lima1, Lime1, Lpar6, Lpl, Lrp11, Lrrc17, Lrrc58, Lrrn1, Lsm2, Luc7l1, Luc7l3, Lurap1l, Lysmd2, Lzts3, Macf1, Maob, Map3k12, Mapk8ip3, Mapkapk5, Mat2a, Mbnl2, Mdk, Mdm4, Mecom, Meis2, Meis3, Mex3b, Mir143, Mir145, Mir214 (PMID 30556269)
- Mir23b, Mir24-1, Mir24-2, Mir3074, Mir3120, Mir328, Mir568, Mir711, Mki67, Mllt10, Mmd, Mmp11, Mmp12, Mmp15, Mpnd, Msx1, Msx2, Mt2, Mt3, Mta1, Mtmr4, Mustn1, Myef2, Myo1b, Myrf, Nasp, Ndc80, Ndrg2, Nedd9, Nes, Neurl1, Nexn, Nfib, Nfrkb, Nid2, Nkd2, Nlgn2, Nme3, Nmt2, Notch3, Notum, Nr1d2, Nrep, Nsd2, Ntn4, Ntng1, Nusap1, Nxf1, Nxph3, Ogt, Olfml2b, Olr59, Osr2, Pam, Parvb, Patz1, Pbk, Pced1a, Pclaf, Pcm1, Pcyox1l, Pde5a, Pdgfa, Pdgfc, Pds5b, Pdzrn3, Peli1, Penk, Per1, Per2, Per3, Pfkfb3, Pgap4, Phc1, Phf20l1, Pik3ip1, Pik3r1, Pkd2, Plat, Plcb4, Plcg1, Pln, Plscr2, Pmel, Pnisr, Pnn, Podxl, Podxl2, Postn, Ppat, Ppp1r12a, Ppp1r12c, Ppp2r2b, Prc1, Prickle1, Prkg2, Prpf4b, Prps2, Prss30, Psat1, Psip1, Ptbp2, Ptch1, Ptger2, Ptger3, Ptgs1, Ptn, Ptprg, Ptprs, Ptpru, Pttg1, Pum1, Pygm, Pyroxd2, Rab31, Racgap1, Rasd2, Rasl11b, Rassf3, Rbm24, Rbm26, Rbm5, Rbp1, Rev1, Rev3l, Rfx2, Rfx5, Rgcc, RGD1309362, Rgs5, Rgs9, Rhoq, Rhot1, Rpph1, Rnf167, Rnf43, Rpap3, Rrad, Rragd, Rrm1, Rspo3, RT1-N1, RT1-N2, Rxfp1, S1pr1, Sall1, Sat2, Scd, Scgb1c1, Scx (PMID 30556269)
- Sema5a, Septin4, Serpine2, Setdb1, Sf3b1, Sfrp2, Sgo2, Sh2b1, Sh3gl2, Shisa4, Ska2, Slc12a4, Slc16a6, Slc22a17, Slc24a5, Slc25a15, Slc25a23, Slc30a2, Slc39a8, Slc5a6, Slc6a8, Slc8a1, SLCO1A2, Slco3a1, Slfn9, Sln, Smarca2, Smarcd3, Smoc2, Snai1, Sncg, Snrnp70, Sorbs2, Sort1, Sox4, Sp5, Spag9, Sparcl1, Spns1, Spock2, Srek1, Srrm2, Srsf1, Srsf11, Srsf5, Srsf6, Stmn1, Stra6, Stx16, Stxbp6, Suco, Sult1a1, Supt20h, Syngap1, Syt7, Taf1d, Tbx2, Tcerg1, Tead2, Tef, Tek, Tent5c, Tes, Tfap2c, Tfpi, Them5, Thoc1, Thrsp, Thy1, Tia1, Timm8a1, Timp3, Tjp1, Tk1, Tle2, Tmem158, Tmem200c, Tmem204, Tmem35a, Tnc, Tnfrsf19, Tnfsf10, Tnnc2, Tnnt2, Tnnt3, Tnxa-ps1, Top2a, Tpd52l1, Tpx2, Trak1, Trib1, Trib2, Trim35, Trim39, Trim59, Trit1, Tsc22d1, Tspan12, Tspan13, Tspan18, Tspan2, Tst, Ttc14, Ttc3, Ttc7b, Ttyh3, Tut1, Ube2c, Ubqln4, Uhrf1, Uhrf2, Usp19, Usp33, Vav3, Vegfa, Vegfb, Vgll4, Vsnl1, Vtn, Wbp1, Wee1, Wif1, Wls, Wnt7a, Wt1, Ythdc1, Zbed3, Zbtb18, Zc3h11a, Zc3h7b, Zcchc7, Zbtb35, Zfp142, Zfp219, Zfp266, Zfp384, Zfp386, Zfp422, Zfp503, Zfp512b, Zfp61, Zfp692, Zfp958, Zfr, Zfta, Zkscan1, Zmym6, Zmynd11, Zranb2 (PMID 30556269)
- A2m, Acsl4, Akr1b1, Asns, Atp6v1b2, Bcat1, Ca4, Casp3, Casp4, Ccna2, Ccnb1, Ccnb2, Ccne2, Cd14, Cd44, Cdc20, Cdk1, Ldha, Cdkn1a, Chek1, Ctsl, Cyp3a9, Cyp4b1, Ddx52, Dusp6, Eif4ebp1, F3, Fgb, Fkbp11, Fkbp1a, Fos, Gadd45a, Gja1, Glrx, Gls, Gpx2, Gstm5, Havcr1, Hmgcr, Hmgcs1, Hmmr, Hspa1b, Hspb1, Idi1, Impdh2, Inhbb, Itga3, Kras, Mcm2, Mcm3, Mcm4, Mcm6, Mcm7, Mgst2, Myc, Nqo1, Nucb2, Olfm1, Orc6, Pcna, Pdk1, Pdp1, Plk1, Plscr1, Prkci, Prnp, Rock2, Rras2, Rrm2, Sdc1, Sfn, Spp1, Sqle, Tars1, Tubb5, Uchl1, Xpo1, Ywhah (PMID 22465980)
- Atp7a, Atp7b, Mt1a, Slc31a1 (PMID 15591161)
- Maoa, Snca, Txnrd1 (PMID 19781568)
- Nos2, Ptgs2 (PMID 16987042)
- Gpx1 (PMID 19497425)

Copper results in decreased expression of mRNA:
- A3galt2, Actg2, Ada, Adamts2, Adipoq, Adm, Agtr2, Aif1, Akr1b1, Akr1b15, Alcam, Aldh1a2, Aldh1a7, Aldh1l2, Ampd3, Ang, Anxa1, Anxa2, Anxa5, Anxa8, Apol9a, Aqp3, Aqp8, Arhgap18, Arhgdib, Arl4d, Arl6ip5, Arpc1b, Avpi1, B3gnt3, B4galt1, Bcat1, Bhlhe40, Bst2, C1r, C2, C3, C5ar1, Capg, Cavin3, Cbln1, Ccl11, Ccl12, Ccl21, Ccl6, Ccl7, Cd14, Cd24, Cd300c2, Cd300le, Cd37, Cd55, Cdkn1a, Cebpb, Cercam, Cfd, Cfh, Cfp, Cgref1, Chst6, Chst8, Cib1, Cited4, Cklf, Ckmt1, Clec10a, Clec11a, Clec4a1, Clec4a3, Clic1, Col14a1, Col15a1, Col1a1, Col3a1, Col5a1, Col6a2, Col6a4, Cope, Coro1a, Cpq, Creb3l1, Crispld2, Crp, Cryl1, Crym, Csf1r, Csrp2, Ctla2a, Ctsl, Ctss, Cuzd1, Cxcl12, Cxcl14, Cyp51, Dcn, Ddit4l, Dhcr24, Dhrs9, Dio2, Dio3, Dpep1, Dsc2, Egflam, Elf3, Eln, Epsti1, Evi2a, Ezr, F13a1, Fam20c, Fam25a, Fam3b, Fam3d, Fbln1, Fbn1, Fcer1g, Fcgr1a, Fcnb, Fdps, Fgfbp1, Fibin, Fkbp11, Fkbp7, Fos, Fosl2, Frzb, Fuca1, Fxyd2, Gadd45a, Gadd45g, Gale, Galnt11, Gas6, Gch1, Gja1, Glipr1, Gmfg, Gngt2, Gpa33, Gpx7, HBA1, Hba-a1, Hbb-b1, Hebp1, Hmgcs1, Hsd11b2, Htra3, Htra4, Hycc1, Idi1 (PMID 30556269)
- Mnda, Ifi27, Ifi27l2a, Igfbp6, Igsf7l1, Il13ra2, Il1r2, Il4r, Inava, Inhbb, Inmt, Insig1, Irf7, Isg15, Junb, Kap, Kcne1, Kcnf1, Klf4, Klhdc8b, Krt19, Krt8, Krt85, Lad1, Lamb3, Lamc2, Laptm5, Ldlr, Lefty2, Lgals1, Lgals9, Lgmn, Lif, Litaf, Lox, Loxl2, Lpo, Lratd1, Lst1, Ltbp4, Lum, Ly86, Lyve1, Lyz2, Mall, Mfap5, Mgst3, Mill1, Mir147, Mir21, Mir30a, Mir632, Mmp17, Mmp7, Mpeg1, Msmo1, Mvp, Mx1, Mx2, Myl6, Myl6b, Napsa, Ncf4, Neurl3, Ngfr, Nherf1, Nmi, Nol3, Nppc, Nrg2, Nucb2, Nxnl2, Olfm4, Olfml3, Ost4, Ostc, Ostf1, Oxt, Oxtr, Padi2, Papss1, Pcolce, Pcolce2, Pcp4, Pdgfrl, Perp, Pi16, Pinlyp, Plac8, Plac9, Pld4, Plet1, Plk2, Pmepa1, Pnp, Prelp, Prom1, Prr13, Prss22, Prss32, Psmb10, Pycard, Qpct, Rab25, Rac2, Ramp2, Rasd1, Rcn3, Retnlg, Rnase4, Rpl22l1, Rps15, Rps26, RT1-A1, RT1-A3, RT1-CE16, RT1-S3, S100a10, S100a11, S100a4, S100a6, S100a8, S100g, Scara5, Sctr, Sec61b, Selenop, Sema4a, Serpina3n, Serpinb1a, Serpinb5, Serpinb6a, Serpinf1, Sfrp4, Sla, Slamf9, Slc14a1, Slc16a14, Slco4a1, Smoc1, Socs2, Sparc, Spi1, Spon1, Sprr1a, Sptssa, Ssr4, Steap4, Susd2, Tacstd2 (PMID 30556269)
- Tbxas1, Tf, Tgm2, Thbs2, Timp1, Tlnrd1, Tmbim1, Tmprss4, Tnfaip6, Tnfaip8l2, Tspo, Tubb2a, Tyrobp, Uap1, Ugt1a7c, Unc5cl, Unc93b1, Upk3bl1, Vamp8, Vsir, Wfdc10a, Wnt5a, Xdh (PMID 30556269)
- Aadat, Abat, Acaa2, Acadm, Acadsb, Acadvl, Acat1, Aco1, Aco2, Acox1, Acox2, Acsl1, Acy1, Adh1c, Adk, Agmat, Agxt2, Ahcy, Ahsg, Ak3, Ak4, Akr1a1, Aldh2, Aldh6a1, Aldh9a1, Aldob, Anpep, Apoe, Aspa, Aspg, Ass1, Atp5f1a, Atp5f1b, Atp5f1c, Atp5mc1, Atp5po, Atp6v0d1, Bckdha, Bckdhb, Bhmt, Bmp4, C1s, Ca3, Cacng5, Cbs, Cd74, Cdo1, Chdh, Col1a2, Cox5b, Cox6a1, Crebbp, Cst3, Cth, Cycs, Cyp1a1, Cyp2c11, Cyp2c23, Cyp2c7, Cyp2d4, Cyp2e1, Cyp4a8, Cyp4f1, Dao, Ddc, Decr1, Dgkg, Dhcr7, Dhrs4, Dhx30, Dmgdh, Dpys, Echs1, Eci1, Egf, Ehhadh, Enpp1, Enpp3, Ephx2, F2, Fads2, Fdft1, Fgfr4, Fh, Fkbp1b, Fmo4, Fndc1, Ftcd, G6pc1, Galm, Gamt, Gatm, Gclc, Glb1, Glud1, Gnmt, Gpt, Gss, Gsta2, Gsta3, Gstk1, Gstm2, Gstt1, Gstt2, Gstt3, Gucy1b2, Haao, Hadh, Hagh, Hibadh, Hnmt, Hpx, Hrg, Hsd17b10, Hsd17b4, Id2, Id4, Il11ra1, Ivd, Khk, Kmo, Kyat1, Kynu, Ldhb, Mapt, Mat2a, Mavs, Mbl1, Mccc1, Mcee, Mdh1, Mgll, Mlycd, Mme, Mpst, Ndufa7, Ndufb2, Ndufb6, Ndufb9, Ndufs1, Ndufs3, Ndufs7, Ndufs8, Ndufv1, Nme3, Nt5e, Oat, Odc1, Ogdh, Oplah (PMID 22465980)
- Pc, Pccb, Pck1, Pdk2, Pfkfb2, Pfkm, Pgam2, Pink1, Pklr, Pla2g6, Plcb1, Pold4, Por, Ppargc1a, Ppp5c, Ppt2, Prkaa2, Prkcq, Proc, Prps2, Retsat, Rgn, Rida, RT1-Ba, RT1-Bb, RT1-Da, RT1-Db1, RT1-T24-4, Sardh, Scly, Sdc2, Sdha, Sdhb, Sdhc, Sds, Serpina1, Serping1, Slc25a11, Slc26a1, Slc26a4, Slc2a4, Smad7, Snca, Sod1, Sord, Sult1b1, SULT1C1, Sult1c2, Tmlhe, Ugt2b15, Uqcrfs1, Vkorc1, Vtn, Vwf (PMID 22465980)
- Cat, Cdk1, Cp, Gpx2 (PMID 19497425)
- Gpx1 (PMID 19781568)

Copper deficiency results in decreased expression of mRNA:
- Aadac, Acadvl, Acsl1, Asah2, Cd36, Cds1, Cept1, Cpt1a, Crot, Eci2, Eci3, Hadhb, Hpgd, Hsd17b4, Insig2, Plb1, Plcl2, Scd2, Sult1b1, Ugt2b34 (PMID 19821111)
- Helb, Id3, Pex26, Ralgps2, Tox3, Yipf5 (PMID 26033743)
- Ccnb1, Cp, Gpx2 (PMID 19497425)
- Hmgcs2, Ppara, Tfb1m (PMID 21784888)
- Cdk6 (PMID 17418555)
- Hamp (PMID 20164366)

Copper deficiency results in increased expression of protein:
- Apoa1, Atp5pd, Cryab, Dld, Hspb6, Idh3a, Ppargc1a, Tf, Ttr (PMID 18993053)
- Nrf1, Tfam (PMID 11694003)
- Ccs (PMID 12832419)
- Hmox1 (PMID 15173392)
- Igf1r (PMID 15734878)
- Itgam (PMID 15186252)
- Ndufa9 (PMID 16446493)
- Prnp (PMID 22362149)
- Ptgs2 (PMID 19609832)
- Slc31a1 (PMID 21781943)
- Slc40a1 (PMID 20164366)

Copper deficiency results in decreased expression of protein:
- Aco2, Akr1b1, Ca2, Ckm, Eno3, Gpx1 (PMID 18993053)
- mt-Co1, Cox4i1 (PMID 16446493)
- Cp, Gpx4 (PMID 21781943)
- Hmox1, Sod1 (PMID 21784888)
- Igf1, Igfbp3 (PMID 15734878)
- Ccs (PMID 12514262)
- Prkca (PMID 11983831)
- Slc40a1 (PMID 18505688)
- Tfr2 (PMID 20164366)

Copper results in increased expression of protein:
- Apaf1, Bax, Bcl2, Casp3, Casp8, Casp9, Cycs (PMID 30556269)
- Cp (PMID 23527585)
- Slc31a1 (PMID 15591161)
- Tnf (PMID 16987042)
- Vim (PMID 26168186)

Copper results in decreased activity of protein:
- Cat, Gsr, Sod1, Sod2 (PMID 22127830)
- Arg1, Arg2 (PMID 11916150)
- Cyp7a1 (PMID 1175606)
- Ide (PMID 24719342)

Copper deficiency results in decreased activity of protein:
- Cat, Sod2 (PMID 2539851)
- Cp (PMID 11983831)
- Sod1 (PMID 11694003)

Copper affects the expression of protein:
- Cox5b, Cox6b1 (PMID 17182794)
- Mt1a, Mt2 (PMID 12140172)

Copper results in increased secretion of protein:
- Ifng, Il1a, Il1b (PMID 19635393)
- Ins1 (PMID 24425765)

Copper results in increased activity of protein:
- Nfkb1, Rela (PMID 16987042)
- Ache (PMID 23354609)

Copper results in decreased expression of protein:
- Ache (PMID 23613148)
- Kdr (PMID 19542178)

Copper affects the localization of protein:
- Atp7a (PMID 20671235)
- Atp7b (PMID 24614235)

Copper deficiency results in increased activity of protein:
- Casp3 (PMID 22362149)
- Fas (PMID 9227460)

Copper binds to protein:
- Iapp (PMID 23793354)
- Pam (PMID 22080626)

Copper affects the activity of protein:
- Ide (PMID 22819648)
- Sod1 (PMID 15866232)

Copper affects the expression of mRNA:
- Mt1a, Mt2 (PMID 12140172)

Copper results in increased expression of protein modified form:
- Bid (PMID 30556269)

Copper deficiency results in decreased expression of protein modified form:
- Cp (PMID 21355016)

Copper deficiency results in increased susceptibility to protein:
- CXCL8 (PMID 15186252)

Copper results in increased activity of promoter:
- Nqo1 (PMID 14576086)

Copper results in decreased susceptibility to protein:
- Pth (PMID 16327168)

Copper analog results in decreased expression of protein:
- Scgb1a1 (PMID 21279893)

Copper deficiency affects the localization of protein:
- Srebf1 (PMID 11110846)

Interactions in context:
- [Copper co-treated with Dietary Sucrose] results in increased expression of AATK mRNA (PMID 26033743)
- [Fructose co-treated with Copper deficiency] results in decreased expression of ACADL mRNA (PMID 25813056)
- [Fructose co-treated with Copper deficiency] results in decreased expression of ACADM mRNA (PMID 25813056)
- [Fructose co-treated with Copper deficiency] results in decreased expression of ACADVL mRNA (PMID 25813056)
- Copper inhibits the reaction [Aluminum results in decreased activity of ACHE protein] (PMID 23354609)
- [Copper Sulfate results in increased abundance of Copper] which results in decreased activity of ACHE protein (PMID 32881150)
- Rutin inhibits the reaction [[Copper Sulfate results in increased abundance of Copper] which results in decreased activity of ACHE protein] (PMID 32881150)
- [Copper co-treated with Dietary Sucrose] results in increased expression of ACLY mRNA (PMID 26033743)
- [Copper co-treated with Dietary Sucrose] results in increased expression of ADAMDEC1 mRNA (PMID 26033743)
- [Copper co-treated with Dietary Sucrose] results in increased expression of ADAMTS15 mRNA (PMID 26033743)
- [Copper co-treated with Dietary Sucrose] results in decreased expression of ADCY10 mRNA (PMID 26033743)
- [Copper co-treated with Dietary Sucrose] results in increased expression of ADCY2 mRNA (PMID 26033743)
- [Copper co-treated with Dietary Sucrose] results in increased expression of ADCYAP1 mRNA (PMID 26033743)
- [Copper co-treated with Dietary Sucrose] results in increased expression of ADD2 mRNA (PMID 26033743)
- [gadolinium chloride co-treated with Fructose co-treated with Copper deficiency] results in decreased expression of ADGRE1 mRNA (PMID 25813056)
- [Copper co-treated with Dietary Sucrose] results in increased expression of AEBP2 mRNA (PMID 26033743)
- [Copper co-treated with Dietary Sucrose] results in increased expression of AGBL1 mRNA (PMID 26033743)
- [Copper co-treated with Dietary Sucrose] results in increased expression of AHSP mRNA (PMID 26033743)
- [Copper Sulfate results in increased abundance of Copper] which results in decreased phosphorylation of AKT1 protein (PMID 34577062)
- Curcumin inhibits the reaction [[Copper Sulfate results in increased abundance of Copper] which results in decreased phosphorylation of AKT1 protein] (PMID 34577062)
- Deferoxamine inhibits the reaction [[Copper Sulfate results in increased abundance of Copper] which results in decreased phosphorylation of AKT1 protein] (PMID 34577062)
- [Copper co-treated with Dietary Sucrose] results in increased expression of ALAS2 mRNA (PMID 26033743)
- [Zinc co-treated with Copper co-treated with Manganese co-treated with Potassium Dichromate co-treated with Nickel co-treated with Cadmium co-treated with Lead co-treated with Mercury] affects the expression of ALB protein (PMID 30090589)
- [Copper co-treated with Dietary Sucrose] results in increased expression of ALX1 mRNA (PMID 26033743)
- [Fructose co-treated with Copper deficiency] results in decreased expression of APOB mRNA (PMID 25813056)
- gadolinium chloride promotes the reaction [[Fructose co-treated with Copper deficiency] results in decreased expression of APOB mRNA] (PMID 25813056)
- Copper affects the reaction [AQP8 protein affects the transport of Water] (PMID 18059526)
- [Copper co-treated with Dietary Sucrose] results in increased expression of ARSJ mRNA (PMID 26033743)
- [Copper co-treated with Dietary Sucrose] results in increased expression of ASB14 mRNA (PMID 26033743)
- [Copper co-treated with Dietary Sucrose] results in increased expression of ASB7 mRNA (PMID 26033743)
- [Copper co-treated with Dietary Sucrose] results in increased expression of ATP4A mRNA (PMID 26033743)
- [Copper co-treated with Dietary Sucrose] results in increased expression of ATP6V1G3 mRNA (PMID 26033743)
- ATP7A mutant form results in decreased export of Copper (PMID 24316150)
- ATP7A protein results in increased secretion of Copper (PMID 16741141)
- ATP7A protein results in increased transport of Copper (PMID 24614235)
- [Iron deficiency results in increased expression of ATP7A] which results in increased abundance of Copper (PMID 24174620)
- PRL protein promotes the reaction [ATP7A protein results in increased secretion of Copper] (PMID 16741141)
- ATP7B gene mutant form results in decreased secretion of Copper (PMID 17303181)
- ATP7B gene mutant form results in increased abundance of Copper (PMID 15911138, 21364284)
- ATP7B protein affects the abundance of Copper (PMID 23112546)
- ATP7B protein affects the susceptibility to Copper (PMID 23112546)
- [ATP7B protein affects the susceptibility to Copper] which affects the expression of CDKN1A mRNA (PMID 23112546)
- [ATP7B protein affects the susceptibility to Copper] which affects the expression of HMOX1 mRNA (PMID 23112546)
- [ATP7B protein affects the susceptibility to Copper] which affects the expression of SREBF1 mRNA (PMID 23112546)
- [ATP7B protein affects the susceptibility to Copper] which affects the expression of TIMP1 mRNA (PMID 23112546)
- [ATP7B protein affects the susceptibility to Copper] which affects the expression of VEGFA mRNA (PMID 23112546)
- ATP7B protein mutant form results in decreased secretion of Copper (PMID 14574444)
- ATP7B protein results in increased transport of Copper (PMID 24614235)
- [Copper co-treated with Dietary Sucrose] results in increased expression of AVPR1B mRNA (PMID 26033743)
- [Copper co-treated with Dietary Sucrose] results in increased expression of AWAT1 mRNA (PMID 26033743)
- [Copper co-treated with Dietary Sucrose] results in increased expression of BAIAP2L2 mRNA (PMID 26033743)
- Acetylcysteine inhibits the reaction [[Copper co-treated with pyrrolidine dithiocarbamic acid] results in increased expression of BAK1 mRNA] (PMID 22085843)
- Acetylcysteine inhibits the reaction [[Copper co-treated with pyrrolidine dithiocarbamic acid] results in increased expression of BAK1 protein] (PMID 22085843)
